# McbR regulon

Organism: Corynebacterium amycolatum SK46
Source: RegPrecise 3
Regulator type: Transcription factor
Regulation mode: repressor
Size: 20 genes in 13 operons
Method: comparative genomics reconstruction; positions are relative to the first gene's start codon

Regulated operons:
- cysZ. Sites: TAGACCAATCGGTCTA at -205 (score 5.4); TAGACAAACTGGTCTA at -170 (score 4.8). Genes: cysZ (CORAM0001_1360): Sulfate transporter, CysZ-type.
- metX. Site: CGGACTAAGTAGTCTA at -22 (score 4.3). Genes: metX (CORAM0001_0290): Homoserine O-acetyltransferase (EC 2.3.1.31).
- metH. Site: TAGACTAAGGTGTCTA at -19 (score 4.6). Genes: metH (CORAM0001_0986): 5-methyltetrahydrofolate-homocysteine methyltransferase (EC 2.1.1.13).
- CE2728. Sites: TATACGGTTCGGTCTG at -163 (score 4); TAGACAGGTCTGTTCA at -65 (score 4.6). Genes: CE2728 (CORAM0001_2013): Predicted permease protein.
- cg1739-cg1739. Site: TGGACTAAGCTGTCTA at -19 (score 4.8). Genes: cg1739 (CORAM0001_0958): GMP synthase-Glutamine amidotransferase domain (EC 6.3.5.2); cg1739 (CORAM0001_0957): GMP synthase-Glutamine amidotransferase domain (EC 6.3.5.2).
- metY. Site: TAGACAGCTTGGTTCA at -73 (score 5). Genes: metY (CORAM0001_0291): O-acetylhomoserine sulfhydrylase (EC 2.5.1.49) / O-succinylhomoserine sulfhydrylase (EC 2.5.1.48).
- cysI. Sites: CAGACTGGTCGGTCTA at -113 (score 4.7); TAGACCAAACGGTCTA at -77 (score 5.1). Genes: cysI (CORAM0001_1359): Ferredoxin--sulfite reductase, actinobacterial type (EC 1.8.7.1).
- metK-priA. Site: TGAACCGCTTGGTCTA at -98 (score 4.8). Genes: metK (CORAM0001_0910): S-adenosylmethionine synthetase (EC 2.5.1.6); priA (CORAM0001_0911): Helicase PriA essential for oriC/DnaA-independent DNA replication.
- ssuR. Sites: TAGACCACGTGGTCTA at -137 (score 5.2); TAGACAACTCGGTACA at -49 (score 4.8); TAGACAGTATTGTCTA at -28 (score 4.9). Genes: ssuR (CORAM0001_0385): Sulphonate sulphur utilization transcriptional regulator SsuR, ROK family.
- ssuD-ssuI-seuA. Sites: TAGACAATACTGTCTA at -134 (score 4.8); TGTACCGAGTTGTCTA at -113 (score 4.8); TAGACCACGTGGTCTA at -25 (score 5.2). Genes: ssuD (CORAM0001_0384): Alkanesulfonate monooxygenase; ssuI (CORAM0001_0383): Predicted flavin reductase; seuA (CORAM0001_0382): coenzyme F420-dependent N5,N10-methylene tetrahydromethanopterin reductase and related flavin-dependent oxidoreductase.
- cysJ. Sites: TAGACCAGTTTGTCTA at -98 (score 4.9); TAGACCGATTGGTCTA at -63 (score 5.4). Genes: cysJ (CORAM0001_1361): Ferredoxin--NADP reductase (EC 1.18.1.2).
- cysK-cysE. Site: TAGACGAACTGGTCTG at -103 (score 3.9). Genes: cysK (CORAM0001_2226): Cysteine synthase (EC 2.5.1.47); cysE (CORAM0001_2227): Serine acetyltransferase (EC 2.3.1.30).
- metQ-metN-metI. Site: AAGACAGCTTGGTCTA at -70 (score 5). Genes: metQ (CORAM0001_0284): Methionine ABC transporter substrate-binding protein; metN (CORAM0001_0283): Methionine ABC transporter ATP-binding protein; metI (CORAM0001_0282): Methionine ABC transporter permease protein.

Biological process: Methionine biosynthesis
Effector: S-adenosylmethionine; S-adenosylhomocysteine
Regulator family: TetR
Regulator locus tag: CORAM0001_2083
Regulog: McbR - Corynebacteriaceae
